GDE1, Gde1p (Saccharomyces cerevisiae S288c)
============================================

Lipid-related gene in the LIPID MAPS Proteome Database (LMP007127). Gene ID 855994. UniProt Q02979.

Synonyms: -
EC Number: 3.1.4.46;
Catalytic Activity: A glycerophosphodiester + H(2)O = an alcohol + sn-glycerol 3-phosphate.
Function: Glycerophosphocholine glycerophosphodiesterase responsible for the hydrolysis of intracellular glycerophosphocholine into glycerol-phosphate and choline. The choline is used for phosphatidyl-choline synthesis. Required for utilization of glycerophosphocholine as phosphate source
Function: Glycerophosphocholine glycerophosphodiesterase responsible for the hydrolysis of intracellular glycerophosphocholine into glycerol-phosphate and choline. The choline is used for phosphatidyl-choline synthesis. Required for utilization of glycerophosphocholine as phosphate source. {ECO:0000269 PubMed:16141200, ECO:0000269 PubMed:16172116}.
Similarity: Belongs to the GDE1 family
Similarity: Belongs to the GDE1 family. {ECO:0000305}.
Similarity: Contains 1 GP-PDE domain
Similarity: Contains 1 GP-PDE domain. {ECO:0000305}.
Similarity: Contains 1 SPX domain. {ECO:0000255 PROSITE- ProRule:PRU00714}.
Similarity: Contains 6 ANK repeats. {ECO:0000255 PROSITE- ProRule:PRU00023}.
Subcellular Location: Cytoplasm .
Subcellular Location: Cytoplasm {ECO:0000269 PubMed:14562095}.
BioCyc pathways: phosphatidylcholine resynthesis via glycerophosphocholine; phospholipid remodeling (phosphatidylethanolamine); phospholipid remodeling (phosphatidylethanolamine, yeast)
Reactome pathways: Glycerophospholipid biosynthesis; Hydrolysis of LPC; Hydrolysis of LPE; Metabolism; Metabolism of lipids and lipoproteins; Phospholipid metabolism
GO function: glycerophosphocholine phosphodiesterase activity (IMP); glycerophosphodiester phosphodiesterase activity (IEA)
GO process: glycerophospholipid catabolic process (IMP)
GO component: cytoplasm (IEA)
Domains: Ankyrin repeat; Ankyrin repeat-containing domain; PLC-like phosphodiesterase, TIM beta/alpha-barrel domain; Phospholipase C, phosphatidylinositol-specific , X domain; SPX, N-terminal